Pathway: AMP biosynthesis via de novo pathway
Organism: Xanthomonas campestris pv. campestris (strain B100)

Class: Purine metabolism

Sub-pathway: AMP from IMP
Step 1 of 2: Adenylosuccinate synthetase, gene purA (xcc-b100_3290), UniProt B0RYD5, EC 6.3.4.4
  IMP + L-aspartate + GTP = N(6)-(1,2-dicarboxyethyl)-AMP + GDP + phosphate + 2 H(+) [RHEA:15753]
  Cofactors: Mg(2+)
  Location: Cytoplasm
  Evidence for the pathway: by sequence model
